Organism: Homo sapiens

Regulation collected from pathway and interaction resources:
1. AR (Androgen receptor) regulates transcription of [this gene product] [HTRIdb; PMID 20610535]

Intercellular roles and location: intracellular

Target: GOLGA8J
Identifier: A6NMD2
Protein name: Golgin subfamily A member 8J